# Fallopian tubes
Organism: Homo sapiens
Source: UniProt tissue, tissue

Members (4):
- CHRDL2, GAS2L2, MEI1, TOP6BL